Text mining of the figure suggests these Homo sapiens genes: NPR1, BAK1, BIN2, C2

Caption: Differences in the expression of orthologous genes and accumulation of metabolites between C. ficifolia and C. sativus. Four KEGG pathways were integrated: plant hormone signal transduction (ko04075), Brassinosteroids biosynthesis (ko00905), phenylpropanoid biosynthesis (ko00940), and flavonoid biosynthesis (ko00941). The blue rectangles and black circles represent genes and metabolites, respectively. For each pathway gene, the denominator shows the total detected transcripts, while the red numerator indicates the combined count of Type-1 and Type-2 transcripts. The log2 fold change of genes (blue represents down-regulation, red represents up-regulation) and metabolites (black represents down-regulation, dark red represents up-regulation) is marked for the two species beside each gene and metabolite
Paper: Global transcriptional and metabolic reprogramming underlies Fusarium wilt resistance in figleaf gourd (Cucurbita ficifolia). Gengyun Li, et al. BMC Genomics. 2026;27(NA). PMC13312722, F6
Pathway figure: Differences in the expression of orthologous genes and accumulation of metabolites between C
